Pathway: gluconeogenesis
Organism: Sulfurovum sp. (strain NBC37-1)

Class: Carbohydrate biosynthesis

Member: Fructose-1,6-bisphosphatase class 1, gene fbp (SUN_1133), UniProt A6Q9C9, EC 3.1.3.11
  beta-D-fructose 1,6-bisphosphate + H2O = beta-D-fructose 6-phosphate + phosphate [RHEA:11064]
  Cofactors: Mg(2+)
  Location: Cytoplasm
  Evidence for the pathway: by sequence model
Member: Triosephosphate isomerase, gene tpiA (SUN_2202), UniProt A6QCD3, EC 5.3.1.1
  D-glyceraldehyde 3-phosphate = dihydroxyacetone phosphate [RHEA:18585]
  Location: Cytoplasm
  Function: Involved in the gluconeogenesis. Catalyzes stereospecifically the conversion of dihydroxyacetone phosphate (DHAP) to D-glyceraldehyde-3-phosphate (G3P).
  Evidence for the pathway: by sequence model
